SynGO synapse annotation of Vps35
Organism: Mus musculus
Type: Gene Ontology causal activity model
Rationale: From results section: "To track the membrane delivery of SEP-GluA1, which is fluorescent at neutral pH, but not in the acidic environment of endosomes (Miesenböck et al., 1998), we photobleached the entire cell and then induced chemical LTP (Ahmad et al., 2012; Jurado et al., 2013). In control cells, surface SEP-GluA1 increased following LTP induction, while this increase was absent in VPS35 KD cells and in uninduced control cells (Figures 3C)." (...) "To assess whether trafficking was generally perturbed in VPS35-KD cells, we assayed trafficking of the transferrin receptor (TFRC), a nutrient uptake receptor that constitutively traverses multiple pathways in recycling to the plasma membrane from endosomes (Maxfield and McGraw, 2004). TFRC-SEP recovery after photobleaching was unaltered in VPS35-KD neurons (Figure 3D)." "To more directly assess possible effects of VPS35 KD on AMPAR endosomal trafficking, we performed antibody feeding experiments to label surface-GluA1-containing AMPARs. (...) VPS35 KD shifted the distribution of internalized AMPARs away from the early endosomal compartment as defined by colocalization with EEA1 (Figure 3E).". Experimental description: From EXPERIMENTAL MODEL AND SUBJECT DETAILS section: "Dissociated hippocampal cultures were prepared from newborn CD1 mice as previously described"

Annotated activities:
1. activity of Vps35 [cell-based assay, confocal microscopy, fluorescence recovery after photobleaching, immunodetection assay, knockout: PMID 28384478]
   part of: neurotransmitter receptor transport, endosome to postsynaptic membrane (occurs in glutamatergic synapse (part of hippocampal formation)) [PMID 28384478]

Gene products: Vps35